TEK: pathway-derived functional interactions
Reactome functional interaction network. Organism: Homo sapiens.

TEK acts on [activation, same complex, shared input] DOK2, PIK3CA, PIK3R1.
TEK acts on [activation, same reaction] STAT5A.
TEK acts on [activation] BMX, CRK, FES, FYN, MAPK14, MAPK8, MMP2, NCK1, NFKB1, PLD2, PLG, RASA1, RELA, STAT5B.
TEK acts on [catalysis] HRAS, KRAS, NRAS.
TEK acts on and is acted on by [catalysis, same complex, same reaction, shared input] ANGPT1.
TEK is acted on by [activation] FN1.
TEK is acted on by [expression control] EP300, EPAS1.
TEK is functionally linked, without direction, to [same complex, same reaction, shared input] SHC1.
TEK is functionally linked, without direction, to [same complex, shared input] ANGPT2, ANGPT4, GRB14, GRB2, GRB7, ITGA5, ITGB1, PIK3CB, PIK3R2, PTPN11, SOS1, TNIP2.